CENPE (Homo sapiens): relations recorded in Comparative Toxicogenomics Database
Gene-to-gene relations here were derived automatically, often by joining two papers through a shared chemical. They need not mean that one gene acts on the other.

CENPE has its expression controlled by PPARA [PMID 19710929].
CENPE has its state changed by AQP7 [PMID 11972053, 32406909]; AQP9 [PMID 11972053, 19341753, 32406909]; AS3MT [PMID 28537708, 32406909]; CTSL [PMID 23968587, 32406909]; GSTO1 [PMID 16930657, 32406909]; PNP [PMID 12928150, 19248796, 32406909]; SLCO1B1 [PMID 16479312, 32406909].
CENPE is affected by (-)-epigallocatechin 3-gallate [PMID 22079256]; 2,3,7,8-tetrachlorodibenzodioxine [PMID 22298810, 26377647, 34747641]; 2-methylcholine [PMID 21179406]; Arsenic [PMID 21291286]; Dasatinib [PMID 20579391]; FR900359 [PMID 37730182]; Licochalcone B [PMID 33647349]; N-Nitrosopyrrolidine [PMID 32234424]; Nicotine [PMID 16949557]; O-methyleugenol [PMID 32234424]; Resveratrol [PMID 15767336, 19167446, 23557933]; T-2 toxin [PMID 34581912]; acrylamide [PMID 32763439]; aflatoxin B1 [PMID 19770486, 20106945, 27153756, 32234424]; all-trans-retinoic acid [PMID 33167477]; arsenite(3-) [PMID 32406909]; avobenzone [PMID 31016361]; azathioprine [PMID 22623647]; benzo[a]pyrene [PMID 20064835, 21569818]; benzo[a]pyrene diol epoxide I [PMID 20018196, 20382639, 26238291]; bis(2-chloroethyl) sulfide [PMID 25102026]; bisphenol A [PMID 25181051, 29275510]; butanal [PMID 26079696]; cadmium atom [PMID 21120746]; caffeine [PMID 35688186].
CENPE is affected by calcitriol [PMID 21592394]; carbamazepine [PMID 25979313]; chromium(6+) [PMID 30690063]; cisplatin [PMID 27594783]; copper(II) sulfate [PMID 19549813]; coumestrol [PMID 19167446]; cyclosporin A [PMID 20106945, 21632981, 22147139, 25562108]; diallyl trisulfide [PMID 34995734]; dicrotophos [PMID 28302478]; disodium selenite [PMID 18175754]; doxorubicin [PMID 30031762]; formaldehyde [PMID 23649840, 27664576]; genistein [PMID 18847459]; geraniol [PMID 27683099]; hydrogen peroxide [PMID 34581912]; irinotecan [PMID 15956246, 18927307]; lucanthone [PMID 21148553]; methyl methanesulfonate [PMID 23649840, 26011545]; methylmercury chloride [PMID 34089799]; nickel atom [PMID 25583101]; palbociclib [PMID 22869556]; paracetamol [PMID 22230336]; perfluorononanoic acid [PMID 32588087]; perfluorooctanoic acid [PMID 36326898]; pirinixic acid [PMID 19710929].
CENPE is affected by piroxicam [PMID 21858171]; potassium chromate [PMID 22079256, 22714537]; propanal [PMID 26079696]; quercetin [PMID 21632981]; sodium arsenite [PMID 12679051, 17998272, 28589171, 29301061, 29361514, 33939924]; sunitinib [PMID 31533062]; testosterone [PMID 21592394]; triclosan [PMID 30510588]; troglitazone [PMID 19140230]; urethane [PMID 28818685]; valproic acid [PMID 23179753, 27188386, 28001369].
CENPE is in a complex with CAPRIN1; G3BP1.